Receptor: LY6G6F
Organism: Homo sapiens
Protein name: Lymphocyte antigen 6 complex locus protein G6f

Ligands in cell-cell communication lists:
LAYN (Layilin): listed by Cellinker (via LIANA), NicheNet v2
LILRA6 (Leukocyte immunoglobulin-like receptor subfamily A member 6): listed by Cellinker (via LIANA), NicheNet v2
CSF1R (Macrophage colony-stimulating factor 1 receptor): listed by Cellinker (via LIANA)
DDR1 (Epithelial discoidin domain-containing receptor 1): listed by Cellinker (via LIANA)
LILRB3 (Leukocyte immunoglobulin-like receptor subfamily B member 3): listed by Cellinker (via LIANA)
ROBO3 (Roundabout homolog 3): listed by Cellinker (via LIANA)